4',7,8-trihydroxyflavone + S-adenosyl-L-methionine = 7,8-dihydroxy-4'-methoxyflavone + S-adenosyl-L-homocysteine + H(+)
Rhea reaction RHEA:73295

Left side:
- 4',7,8-trihydroxyflavone [4',8-dihydroxyflavone-7-olate]: CHEBI:192709; formula C15H9O5, charge -1; SMILES O=c1cc(-c2ccc(O)cc2)oc2c(O)c([O-])ccc12
- S-adenosyl-L-methionine [S-adenosyl-L-methionine zwitterion]: CHEBI:59789; formula C15H23N6O5S, charge 1; SMILES C[S+](CC[C@H]([NH3+])C(=O)[O-])C[C@H]1O[C@@H](n2cnc3c(N)ncnc32)[C@H](O)[C@@H]1O
Right side:
- 7,8-dihydroxy-4'-methoxyflavone [8-hydroxy-4'-methoxyflavone-7-olate]: CHEBI:192777; formula C16H11O5, charge -1; SMILES COc1ccc(-c2cc(=O)c3ccc([O-])c(O)c3o2)cc1
- S-adenosyl-L-homocysteine [S-adenosyl-L-homocysteine zwitterion]: CHEBI:57856; formula C14H20N6O5S, charge 0; SMILES Nc1ncnc2c1ncn2[C@@H]1O[C@H](CSCC[C@H]([NH3+])C(=O)[O-])[C@@H](O)[C@H]1O
- H(+) [hydron]: CHEBI:15378; formula H, charge 1; SMILES [H+]
Reaction SMILES (left to right): O=C1C=C(C2=CC=C(O)C=C2)OC2=C1C=CC([O-])=C2O.C[S+](CC[C@H]([NH3+])C(=O)[O-])C[C@H]1O[C@@H](N2C=NC3=C2N=CN=C3N)[C@H](O)[C@@H]1O>>COC1=CC=C(C2=CC(=O)C3=C(O2)C(O)=C([O-])C=C3)C=C1.NC1=NC=NC2=C1N=CN2[C@@H]1O[C@H](CSCC[C@H]([NH3+])C(=O)[O-])[C@@H](O)[C@H]1O.[H+]
Status: approved, chemically balanced.

Enzymes curated in Swiss-Prot (1 proteins, 1 organisms):
- Mentha piperita (Peppermint) (Mentha aquatica x Mentha spicata): OMT4, Flavonoid 4'-O-methyltransferase 4 (Q6VMV8; physiological direction left-to-right; experimental; PMID:14697269)

Literature: PMID:14697269
